MNXR205126: reaction in the MetaNetX namespace

Reaction: cardiolipin [side 1] = cardiolipin [side 2]
Mass and charge balanced. Transport between compartments.
Compounds:
- cardiolipin (MNXM1563931; vmhM:clpn_hs), C13H18O17P2*4, charge 0, SMILES [*]C(=O)OC[C@H](COP(=O)(O)OCC(O)COP(=O)(O)OC[C@@H](COC([*])=O)OC([*])=O)OC([*])=O

The same reaction in each source database:
- VMH HMR_0587: cardiolipin [cytosol] => cardiolipin [mitochondrion]
